Pathway figure: DR5 non-apoptotic signalling pathways
Paper: TNF-Related Apoptosis-Inducing Ligand: Non-Apoptotic Signalling. Abderrahmane Guerrache, et al. Cells. 2024 Mar;13(6). PMC10968836, F4
Candidate Homo sapiens genes, from OCR of the figure and alias matching: FADD, RIPK1, RIPK3, MLKL, TRAF2, SPHK1, ATF2, CCL2, CXCR4

Caption: Schematic representation of DR5 non-apoptotic signalling pathways. Illustration of (a) DR5-mediated RIPoptosome and FADDosome secondary complexes and (b) nuclear translocation of DR5 in the nucleus, potentially mediating cell migration. See text for explanation
